A KEGG ortholog group

Pathways
- PPAR signaling pathway (map03320)
- Phagosome (map04145)
- Lipid and atherosclerosis (map05417)

Diseases
- Myocardial infarction (H01730)

Functional classification
- KEGG Orthology (KO) > Brite Hierarchies > Protein families: genetic information processing > Membrane trafficking
- KEGG Orthology (KO) > Brite Hierarchies > Protein families: signaling and cellular processes > Pattern recognition receptors
- KEGG Orthology (KO) > Brite Hierarchies > Protein families: signaling and cellular processes > Lectins
- Membrane trafficking > Endocytosis > Phagocytosis > Scavenger receptors
- Pattern recognition receptors > Membrane-bound pattern recognition receptors > C-type lectin receptors
- Lectins > C-Type lectins > NK cell receptors

Name of this ortholog: oxidised low-density lipoprotein receptor 1
KEGG ortholog K08763
Symbol: OLR1

Genes in model organisms
- Homo sapiens (human): OLR1
- Mus musculus (house mouse): Olr1
- Rattus norvegicus (rat): Olr1

Cross-references
- GO: 0005041

References
- Chen M et al. LOX-1, the receptor for oxidized low-density lipoprotein identified from endothelial cells: implications in endothelial dysfunction and atherosclerosis. Pharmacol Ther 95:89-100 (2002) doi:10.1016/S0163-7258(02)00236-X
- Sawamura T et al. An endothelial receptor for oxidized low-density lipoprotein. Nature 386:73-7 (1997) PMID:9052782
